iMM1415: Ascorbate and Aldarate Metabolism
Organism: Mus musculus
13 reactions and 13 genes.

1. Gluconolactonase, endoplasmic reticulum (GLNLASEer), EC 3.1.1.17, 3.1.1.25
   L-gulonate + H+ <=> L-Gulono-1,4-lactone + H2O  (endoplasmic reticulum)

2. Glucuronolactone reductase (GLRASE), EC 1.1.1.20
   L-Gulono-1,4-lactone + NADP+ <=> D-glucurono-6,3-lactone + H+ + NADPH  (cytosol)

3. D-Glucuronolactone:NAD+ oxidoreductase (GLACO), EC 1.2.1.3
   D-glucurono-6,3-lactone + 2 H2O + NAD+ => D-Glucarate + 3 H+ + NADH  (cytosol)
   Genes: Aldh9a1 or Aldh1a3 or Aldh3a2 or Aldh1a2 or Aldh3a1 or Aldh1a2 or Aldh1a1 or Aldh3b1 or Aldh1a2 or 222

4. D-Glucuronolactone:NAD+ oxidoreductase, mitochondrial (GLACOm), EC 1.2.1.3
   D-glucurono-6,3-lactone + 2 H2O + NAD+ => D-Glucarate + 3 H+ + NADH  (mitochondria)
   Genes: Aldh4a1 or Aldh2 or Aldh4a1 or Aldh1b1

5. Uronolactonase, endoplasmic reticulum (UROLACer), EC 3.1.1.19
   D-Glucuronate + H+ <=> D-glucurono-6,3-lactone + H2O  (endoplasmic reticulum)

6. Ascorbic acid oxidase (ASCBOX)
   L-Ascorbate + 2 H+ + 2 Superoxide anion => Dehydroascorbate + 2 Hydrogen peroxide  (cytosol)

7. L-Dehydroascorbate lactonohydrolase (DASCBH), EC 3.1.1.17
   Dehydroascorbate + H2O => 2,3-Dioxo-L-gulonate + H+  (cytosol)

8. 2,3-dioxo-L-gulonate decarboxylase (L-lyxonate-forming) (DOGULND1), EC 4.1.1.-
   2,3-Dioxo-L-gulonate + H2O => CO2 + L-lyxonate  (cytosol)

9. 2,3-dioxo-L-gulonate decarboxylase (L-xylonate-forming) (DOGULND2), EC 4.1.1.-
   2,3-Dioxo-L-gulonate + H2O => CO2 + L-Xylonate  (cytosol)

10. 2,3-dioxo-L-gulonate:hydrogen peroxide oxireductase (DOGULNO1)
   2,3-Dioxo-L-gulonate + Hydrogen peroxide => 2 H+ + Oxalate + L-Threonate  (cytosol)

11. 2,3-dioxo-L-gulonate:hydrogen peroxide oxireductase (DOGULNO2)
   2,3-Dioxo-L-gulonate + H2O => L-Erythrulose + H+ + Oxalate  (cytosol)

12. Dehydroascorbate reductase (DASCBR)
   Dehydroascorbate + H+ + NADPH => L-Ascorbate + NADP+  (cytosol)
   Genes: Glrx or Glrx2 or Glrx2

13. Glutathione dehydrogenase (dehydroascorbate reductase) (GTHDH), EC 1.8.5.1
   Dehydroascorbate + 2 Reduced glutathione => L-Ascorbate + Oxidized glutathione  (cytosol)